Ortholog: fused signal recognition particle receptor
KEGG ortholog K03110
Symbol: ftsY

Pathways:
Quorum sensing (map02024)
Protein export (map03060)
Bacterial secretion system (map03070)

Functional classification:
KEGG Orthology (KO) > Brite Hierarchies > Protein families: signaling and cellular processes > Secretion system
Secretion system > Sec (secretion) system > Prokaryotic Sec-SRP core components

Genes in model organisms:
Arabidopsis thaliana (thale cress): CPFTSY
Escherichia coli K-12 MG1655: ftsY
Bacillus subtilis subsp. subtilis 168: ftsY
Oryza sativa japonica (Japanese rice): 4325387
Mycobacterium tuberculosis H37Rv: ftsY
Pseudomonas aeruginosa PAO1: ftsY
Synechocystis sp. PCC 6803: ftsY

Cross-references:
COG: COG0552
TC: 3.A.5.1 3.A.5.2 3.A.5.7

References:
Peluso P et al. Role of SRP RNA in the GTPase cycles of Ffh and FtsY. Biochemistry 40:15224-33 (2001) doi:10.1021/bi011639y
Asakura Y et al. Non-identical contributions of two membrane-bound cpSRP components, cpFtsY and Alb3, to thylakoid biogenesis. Plant J 56:1007-17 (2008) doi:10.1111/j.1365-313X.2008.03659.x
Pool MR. Getting to the membrane: how is co-translational protein targeting to the endoplasmic reticulum regulated? Biochem Soc Trans 31:1232-7 (2003) doi:10.1042/bst0311232
